Pathway figure: Regulatory Role of Nrf2 Signaling Pathway in Wound Healing Process
Paper: Regulatory Role of Nrf2 Signaling Pathway in Wound Healing Process. Ipek Süntar, et al. Molecules. 2021 May;26(9):2424. PMC8122529, F4
Automatic matches of the figure's words to Mus musculus gene names (unchecked): Cat, H2-S, Mir200a

Caption: Possible wound healing mechanisms of Nrf2 activation. Activation of ERK1/2, p38MAPK, PI3K, PKC signaling pathways by Nrf2 activators. ERK1/2: Extracellular signal-regulated protein kinases 1 and 2; p38MAPK: p38 mitogen-activated protein kinases; PI3K: Phosphoinositide 3-kinase; PKC: Protein kinase C.
